UBQLN1 (Homo sapiens): relations recorded in Comparative Toxicogenomics Database
Pathway Commons computed the links between genes from records about chemicals. Many just mean that two genes share a chemical or a treatment in the cited papers.

UBQLN1 has its expression controlled by NOG [PMID 27188386].
UBQLN1 has its state changed by OGA.
UBQLN1 is affected by 1-chloro-2,4-dinitrobenzene; 2-methylcholine [PMID 21179406]; Arsenic Trioxide [PMID 19364129]; CGP 52608 [PMID 28238834]; N-benzyloxycarbonyl-L-leucyl-L-leucyl-L-leucinal [PMID 24747970]; Silver [PMID 26014281]; Zinc deficiency [PMID 18593933]; benzo[a]pyrene [PMID 21839799, 22228805, 26238291, 27901495]; bisphenol A [PMID 30903817, 33376534, 37567409]; copper(II) sulfate [PMID 19549813, 20599845]; cyclosporin A [PMID 20106945, 25562108]; dorsomorphin [PMID 27188386]; enzyme inhibitor [PMID 23301498]; hydrogen peroxide [PMID 20044591]; hydroquinone O-beta-D-glucopyranoside [PMID 17103032]; ivermectin [PMID 32959892]; methylmercury chloride [PMID 23179753, 26272509, 27188386, 28001369]; methylparaben [PMID 31745603]; paracetamol [PMID 18544908, 21420995]; perfluorooctane-1-sulfonic acid [PMID 24301089]; polychlorobiphenyl [PMID 21334430]; sertraline [PMID 24865413]; silicon dioxide [PMID 23806026]; sunitinib [PMID 31533062]; valproic acid [PMID 23179753].
UBQLN1 is affected by zoledronic acid [PMID 28871336].
UBQLN1 is in a complex with RORA.